Dnm1l-Mief1 complex
Mus musculus, CORUM

Residing in the cytosol as dimers and tetramers, Drp1 is recruited by receptors (Mff; Fis1; MiD51 and MiD49) on the mitochondrial outer membrane, where it further assembles into a helical ring that drives division via GTP-dependent constriction.

Synonyms: Drp1-MiD51 complex
Functions: mitochondrial fission
Purification: cosedimentation
Reference: PMID 26446846

Subunits (2):
- Dnm1l (dynamin 1-like): Dynamin-1-like protein
- Mief1 (mitochondrial elongation factor 1): Mitochondrial dynamics protein MID51
